A KEGG ortholog group

## Pathways
* Lipopolysaccharide biosynthesis (map00540)
* Metabolic pathways (map01100)

## Functional classification
* KEGG Orthology (KO) > Brite Hierarchies > Protein families: metabolism > Lipopolysaccharide biosynthesis proteins
* Enzymes > 2. Transferases > 2.7  Transferring phosphorus-containing groups > 2.7.1  Phosphotransferases with an alcohol group as acceptor > 2.7.1.235  this ortholog
* Lipopolysaccharide biosynthesis proteins > Core region

This ortholog is lipopolysaccharide core heptose(I) kinase.
KEGG ortholog K02848
Symbol: waaP, rfaP
EC: 2.7.1.235

## Genes in model organisms
* Escherichia coli K-12 MG1655: waaP
* Pseudomonas aeruginosa PAO1: waaP

## References
* Yethon JA et al. Involvement of waaY, waaQ, and waaP in the modification of Escherichia coli lipopolysaccharide and their role in the formation of a stable outer membrane. J Biol Chem 273:26310-6 (1998) PMID:9756860
